Compound: 2-Phenylacetoacetonitrile
KEGG compound C22826
Also called: 2-Acetyl-2-phenylacetonitrile

[Properties]
* Formula: C10H9NO
* Exact mass: 159.0684
* Mol weight: 159.18

[Classification]
* Narcotics and psychotropics in Japan [br08308.html] > Stimulants by Control Act Article 2 Appended Table and Cabinet Order

[Cross-references]
* CAS: 4468-48-8
* PubChem: 497620181
